Reaction catalysed:
- Cleavage of the 135-Met-|-Lys-136 bond in insulin-like growth factor binding protein (IGFBP)-4, and the 143-Ser-|-Lys-144 bond in IGFBP-5
Cofactors recorded on its proteins: Zn(2+) (2)

Swiss-Prot proteins (2 in 2 organisms):
- Homo sapiens (Human): PAPPA (Q13219)
- Mus musculus (Mouse): Pappa (Q8R4K8)

This is EC 3.4.24.79, pappalysin-1.
Other names: insulin-like growth factor binding protein-4 protease; pregnancy-associated plasma protein-A
Class: Hydrolases (EC 3.-.-.-) > Acting on peptide bonds (peptidases) (EC 3.4.-.-) > Metalloendopeptidases (EC 3.4.24.-)
Comments:
- Circulates in human pregnancy mainly as a complex with the proform of eosinophil major basic protein, which acts as an inhibitor of the peptidase.
- The rate of hydrolysis of IGFBP-4 is increased about 20-fold by the presence of insulin-like growth factor (IGF), whereas that of IGFBP-5 is decreased about two-fold.
- Belongs to peptidase family M43.
